Relations of Homo sapiens NPR1 in PhosphoSitePlus, through Pathway Commons

NPR1 has its phosphorylation controlled by PRKACA [PMID 9528788, 20977274, 28416574].